Photobiomodulation Attenuates Neurotoxic Polarization of Macrophages by Inhibiting the Notch1-HIF-1A/NFKB Signalling Pathway in Mice With Spinal Cord Injury
Photobiomodulation Attenuates Neurotoxic Polarization of Macrophages by Inhibiting the Notch1-HIF-1α/NF-κB Signalling Pathway in Mice With Spinal Cord Injury. Yangguang Ma, et al. Front Immunol. 2022;13:816952. PMC8968029, F8

Schematic model showing the regulatory role of PBM on M1 macrophages and its possible molecular mechanisms. Macrophages in the resting state become activated and are involved in neuroinflammation after spinal cord injury. Activated neurotoxic macrophages have damaging effects on neurons by secreting cytotoxic cytokines. The Notch1 and HIF-1α/p-NF-κB axis are involved in macrophage activation. Specifically, the Notch1 pathway is involved in the activation of neurotoxic macrophages and the expression of HIF-1α and p-NF-κB. The neuroprotective mechanism of PBM may be related to its inhibition of the Notch1-HIF-1α/p-NF-κB axis, which is associated with the activation of neurotoxic macrophage cells.
